MAD2L1BP (MAD2L1 binding protein)
Homo sapiens, PhosphoSitePlus regulatory sites

Protein type: Cell cycle regulation
UniProt: Q15013

Modified sites with a known effect (1):
- S102 phosphorylation: KHFYRKPsPQAEEML | domain p31comet | function: molecular association, regulation; enzymatic activity, inhibited | process: cell cycle regulation | protein binding: Mad2 (disrupted) | note: promotes  SAC  activity  in  mitosis | PMID 24596092; 31118282
